pulcherrimin biosynthesis

Organisms with evidence: Bacillus subtilis subsp. subtilis str. 168
Source: MetaCyc

Reaction steps:
1. 2 L-leucyl-[tRNALeu] => cyclo(L-leucyl-L-leucyl) + 2 tRNALeu + 2 H+ (EC 2.3.2.22; RXN8J2-80)
   enzyme: cyclodipeptide synthase [Bacillus subtilis], encoded by yvmC (BSU35070)
2. cyclo(L-leucyl-L-leucyl) + 6 reduced ferredoxin [iron-sulfur] cluster + 3 oxygen + 4 H+ => pulcherriminic acid + 6 oxidized ferredoxin [iron-sulfur] cluster + 4 H2O (EC 1.14.15.13; RXN-14312)
   enzyme: pulcherriminic acid synthase [Bacillus subtilis], encoded by cypX (BSU35060)
3. pulcherriminic acid + 2 Fe3+ => pulcherrimin (RXN-14311; spontaneous)

Genes (2): yvmC, cypX

Identifier: PWY8J2-20
Pathway class: Secondary Metabolite Biosynthesis
Expected taxonomic range: Fungi; Bacteria
